MNXR156592: EX M00003

Reaction: (10Z)-heptadecenoic acid (MNXM727337) [side 1] = (10Z)-heptadecenoic acid (MNXM727337) [side 2]
Mass and charge balanced. Transport between compartments.
Compounds:
- (10Z)-heptadecenoic acid (MNXM727337; chebi:75094), C17H32O2, charge 0, SMILES CCCCCC/C=C\CCCCCCCCC(=O)O

The same reaction in each source database:
- BiGG EX_M00003_e (EX M00003): 10Z-Heptadecenoic Acid [model boundary] = 10Z-Heptadecenoic Acid [extracellular]
- BiGG HMR_0240 (HMR 0240): 10Z-Heptadecenoic Acid [cytosol] = 10Z-Heptadecenoic Acid [extracellular]
- VMH HMR_0240: 10Z-Heptadecenoic acid [extracellular] => 10Z-Heptadecenoic acid [cytosol]
- VMH HMR_9738: 10Z-Heptadecenoic acid [lysosome] => 10Z-Heptadecenoic acid [cytosol]
